Pathway figure: Depicts proposed interactions between reovirus and the phosphoinositide 3-kinase-alpha serine/threonine-protein kinase pathway
Paper: Gene and cytokine expression profiles of metastatic colorectal cancer patients post reovirus administration. Vivian Zweig, et al. World J Clin Oncol. 2026 Feb 24;17(2). PMC12968548, F5
Possible Homo sapiens genes, matched automatically to the figure's text: IGF2, IGF2R, PTEN, RICTOR

Caption: Depicts proposed interactions between reovirus and the phosphoinositide 3-kinase-alpha serine/threonine-protein kinase pathway. Reovirus results in alterations of PTENP1 and/or RICTOR to catalyze intracellular changes via the phosphoinositide 3-kinase-alpha serine/threonine-protein kinase pathway. The exact interactions between reovirus and the phosphoinositide 3-kinase-alpha serine/threonine-protein kinase pathway remain unclear. PI3K: Phosphoinositide 3-kinase; AKT: Threonine-protein kinase; VEGF: Vascular endothelial growth factor; PTEN: Phosphatase and tensin homolog
